VBA5 (SGD:S000001813)
Organism: Saccharomyces cerevisiae S288C
Type: Gene Ontology causal activity model

Annotated activities:
- VBA5 has no recorded molecular function [no data found: GO_REF:0000015]
- VBA5 acts in L-arginine transmembrane transport [mutant phenotype: PMID 23047103]
Other statements:
- VBA5 (located in plasma membrane) [direct assay: PMID 23047103]